neurod1 (ZFIN:ZDB-GENE-990415-172)
GO-CAM causal activity model. Organism: Danio rerio.

Annotated activities:
- neurod1 acts causally upstream of or within negative regulation of Notch signaling pathway [mutant phenotype: PMID 26580854]
- neurod1 acts causally upstream of or within endocrine pancreas development [mutant phenotype: PMID 23835295]
- neurod1 acts causally upstream of or within posterior lateral line neuromast hair cell differentiation [mutant phenotype: PMID 16678150]
- neurod1 acts causally upstream of or within inner ear receptor cell development [mutant phenotype: PMID 23152625]
- neurod1 acts causally upstream of or within camera-type eye photoreceptor cell development [mutant phenotype: PMID 26580854]
- neurod1 acts causally upstream of or within regeneration [mutant phenotype: PMID 26580854]